Reaction: maniladiol (MNXM127685) + Reduced flavin (MNXM728242) + O2 (MNXM735438) = 12,13beta-epoxy-16beta-hydroxy-beta-amyrin (MNXM146862) + Flavin (MNXM729101) + H2O (WATER)
Not balanced or not checked.
Compounds:
- maniladiol (MNXM127685; chebi:138945), C30H50O2, charge 0, SMILES CC1(C)CC[C@]2(C)[C@@H](O)C[C@]3(C)C(=CC[C@@H]4[C@@]5(C)CC[C@H](O)C(C)(C)[C@@H]5CC[C@]43C)[C@@H]2C1
- Reduced flavin (MNXM728242; seedM:cpd21035), C12H11N4O2*, charge 0, SMILES [*]N1C2=CC(C)=C(C)C=C2NC2C(=O)NC(=O)N=C21
- O2 (MNXM735438; chebi:15379), O2, charge 0, SMILES O=O
- 12,13beta-epoxy-16beta-hydroxy-beta-amyrin (MNXM146862; metacycM:CPD-16622), C30H50O3, charge 0, SMILES CC1(C)CC[C@@]2(C)[C@@H](C1)[C@@]13O[C@@H]1C[C@@H]1[C@@]4(C)CC[C@H](O)C(C)(C)[C@@H]4CC[C@@]1(C)[C@]3(C)C[C@@H]2O
- Flavin (MNXM729101; seedM:cpd11630), C12H9N4O2*, charge 0, SMILES [*]N1C2=CC(C)=C(C)C=C2N=C2C(=O)NC(=O)N=C21
- H2O (WATER; mnx:WATER), H2O, charge 0, SMILES [H]O[H]

The same reaction in each source database:
- ModelSEED: O2 + Reduced flavin + 16beta-hydroxy-beta-amyrin = H2O + H+ + Flavin + 12,13beta-epoxy-16beta-hydroxy-beta-amyrin

Names: 16beta-hydroxy-beta-amyrin epoxidase

Source identifiers: ModelSEED rxn47820
MetaNetX MNXR187656
